Data on one enzyme class from the literature (BRENDA) (part 14 of 14)
Reaction: selective cleavage of Arg-/-Gly bonds in fibrinogen to form fibrin and release fibrinopeptides A and B

Organism:
- commercial product; Homo sapiens [Hu 2009b]

Enzyme: EC 3.4.21.5: thrombin.
Names used:
- activated factor II; Homo sapiens [Zheng 2010]
- alpha-thrombin; Homo sapiens, Bos taurus [Recacha 2000, Deinum 2002, De Cristofaro 2003a, Hayakawa 2000, Lange 2000, Sadasivan 2000, De Cristofaro 2004, Lopez 2003, Skordalakes 2001, Dullweber 2001, Meh 2001, Sekine 2002, Sutherland 2006, Radau 2007, Suzuki 2009, Koelbel 2010, Ofosu 2009, Kovach 2009, Qureshi 2009, Lima 2009, Freitas 2010, Verghese 2009, Kastl 2009, Zhu 2009a, Petrera 2009]
- alpha-thrombin; further papers [Gandhi 2010, Nicolaes 2010, Bae 2010a, Nilsson 2009, Lu 2010, Baum 2009, Adjemian 2010, Wang 2009, Christersson 2010, Russo Krauss 2010, Choi 2011, Hsu 2011]
- alphaTh; Homo sapiens [Lima 2009]
- beta-thrombin; Homo sapiens [Choi 2011]
- clotting factor IIa; Homo sapiens [Schaden 2010]
- factor IIa; Homo sapiens [Nilsson 2009]
- fibrinogenase; Homo sapiens [Suzuki 2009, Koelbel 2010, Qureshi 2009, Freitas 2010, Verghese 2009, Gandhi 2010, Bae 2010a]
- TLE2; Deinagkistrodon acutus [Li 2018]

References:
[Recacha 2000] Recacha, R.; Costanzo, M.J.; Maryanoff, B.E.; Carson, M.; DeLucas, L.; Chattopadhyay, D. Structure of human alpha-thrombin complexed with RWJ-51438 at 1.7 A: unusual perturbation of the 60A-60I insertion loop (2000), Acta Crystallogr. Sect. D, 56, 1395-1400.
[Deinum 2002] Deinum, J.; Gustavsson, L.; Gyzander, E.; Kullman-Magnusson, M.; Edstroem, A.; Karlsson, R. A thermodynamic characterization of the binding of thrombin inhibitors to human thrombin, combining biosensor technology, stopped-Flow spectrophotometry, and microcalorimetry (2002), Anal. Biochem., 300, 152-162.
[De Cristofaro 2003a] De Cristofaro, R.; De Filippis, V. Interaction of the 268-282 region of glycoprotein Ibalpha with the heparin-binding site of thrombin inhibits the enzyme activation of factor VIII (2003), Biochem. J., 373, 593-601.
[Hayakawa 2000] Hayakawa, Y.; Hayashi, T.; Lee, J.; Srisomporn, P.; Maeda, M.; Ozawa, T.; Sakuragawa, N. Inhibition of thrombin by sulfated polysaccharides isolated from green algae (2000), Biochim. Biophys. Acta, 1543, 86-94.
[Lange 2000] Lange, U.; Keilholz, W.; Schaub, G.A.; Landmann, H.; Markwardt, F.; Nowak, G. Biochemical characterization of a thrombin inhibitor from the bloodsucking bug Dipetalogaster maximus (2000), Haemostasis, 29, 204-211.
[Sadasivan 2000] Sadasivan, C.; Yee, V.C. Interaction of the factor XIII activation peptide with alpha-thrombin. Crystal structure of its enzyme-substrate analog complex (2000), J. Biol. Chem., 275, 36942-36948.
[De Cristofaro 2004] De Cristofaro, R.; Akhavan, S.; Altomare, C.; Carotti, A.; Peyvandi, F.; Mannucci, P.M. A natural prothrombin mutant reveals an unexpected influence of A-chain structure on the activity of human alpha-thrombin (2004), J. Biol. Chem., 279, 13035-13043.
[Lopez 2003] Lopez, M.; Mende, K.; Steinmetzer, T.; Nowak, G. Cloning, purification and biochemical characterization of dipetarudin, a new chimeric thrombin inhibitor (2003), J. Chromatogr. B, 786, 73-80.
[Skordalakes 2001] Skordalakes, E.; Dodson, G.G.; Green, D.S.; Goodwin, C.A.; Scully, M.F.; Hudson, H.R.; Kakkar, V.V.; Deadman, J.J. Inhibition of human alpha-thrombin by a phosphonate tripeptide proceeds via a metastable pentacoordinated phosphorus intermediate (2001), J. Mol. Biol., 311, 549-555.
[Dullweber 2001] Dullweber, F.; Stubbs, M.T.; Musil, D.; Sturzebecher, J.; Klebe, G. Factorising ligand affinity: a combined thermodynamic and crystallographic study of trypsin and thrombin inhibition (2001), J. Mol. Biol., 313, 593-614.
[Meh 2001] Meh, D.A.; Siebenlist, K.R.; Brennan, S.O.; Holyst, T.; Mosesson, M.W. The amino acid sequence in fibrin responsible for high affinity thrombin binding (2001), Thromb. Haemost., 85, 470-474.
[Sekine 2002] Sekine, O.; Sugo, T.; Ebisawa, K.; Umeyama, H.; Iwahana, H.; Ruiz-Saez, A.; de Bosch, N.; Matsudai, M. Substitution of Gly-548 to Ala in the substrate binding pocket of prothrombin Perija leads to the loss of thrombin proteolytic activity (2002), Thromb. Haemost., 87, 282-287.
[Sutherland 2006] Sutherland, J.S.; Bhakta, V.; Filion, M.L.; Sheffield, W.P. The transferable tail: fusion of the N-terminal acidic extension of heparin cofactor II to alpha1-proteinase inhibitor M358R specifically increases the rate of thrombin inhibition (2006), Biochemistry, 45, 11444-11452.
[Radau 2007] Radau, G.; Fokkens, J. Design and X-ray crystal structures of human thrombin with synthetic cyanopeptide-analogues (2007), Pharmazie, 62, 83-88.
[Hu 2009b] Hu, L.; Ibrahim, S.; Liu, C.; Skaar, J.; Pagano, M.; Karpatkin, S. Thrombin induces tumor cell cycle activation and spontaneous growth by down-regulation of p27Kip1, in association with the up-regulation of Skp2 and MiR-222 (2009), Cancer Res., 69, 3374-3382.
[Suzuki 2009] Suzuki, T.; Ikewaki, J.; Iwata, H.; Ohashi, Y.; Ichinose, A. The first two Japanese cases of severe type I congenital plasminogen deficiency with ligneous conjunctivitis: successful treatment with direct thrombin inhibitor and fresh plasma (2009), Am. J. Hematol., 84, 363-365.
[Koelbel 2010] Koelbel, T.; Donath, T.; Strandberg, K.; Flondell-Site, D.; Kuehme, T.; Gottsaeter, A.; Lindblad, B. Is increased thrombin activation in patients with abdominal aortic aneurysms dependent on area or volume of aneurysm thrombus mass? (2010), Angiology, 61, 113-118.
[Ofosu 2009] Ofosu, F.A.; Dewar, L.; Song, Y.; Cedrone, A.C.; Hortelano, G.; Craven, S.J. Early intraplatelet signaling enhances the release of human platelet PAR-1 and -4 amino-terminal peptides in response to thrombin (2009), Biochemistry, 48, 1562-1572.
[Kovach 2009] Kovach, I.M.; Kelley, P.; Eddy, C.; Jordan, F.; Baykal, A. Proton bridging in the interactions of thrombin with small inhibitors (2009), Biochemistry, 48, 7296-7304.
[Qureshi 2009] Qureshi, S.H.; Yang, L.; Manithody, C.; Iakhiaev, A.V.; Rezaie, A.R. Mutagenesis studies toward understanding allostery in thrombin (2009), Biochemistry, 48, 8261-8270.
[Lima 2009] Lima, L.M.; Becker, C.F.; Giesel, G.M.; Marques, A.F.; Cargnelutti, M.T.; de Oliveira Neto, M.; Monteiro, R.Q.; Verli, H.; Polikarpov, I. Structural and thermodynamic analysis of thrombin:suramin interaction in solution and crystal phases (2009), Biochim. Biophys. Acta, 1794, 873-881.
[Freitas 2010] Freitas, S.C.; Barbosa, M.A.; Martins, M.C. The effect of immobilization of thrombin inhibitors onto self-assembled monolayers on the adsorption and activity of thrombin (2010), Biomaterials, 31, 3772-3780.
[Verghese 2009] Verghese, J.; Liang, A.; Sidhu, P.P.; Hindle, M.; Zhou, Q.; Desai, U.R. First steps in the direction of synthetic, allosteric, direct inhibitors of thrombin and factor Xa (2009), Bioorg. Med. Chem. Lett., 19, 4126-4129.
[Kastl 2009] Kastl, S.P.; Speidl, W.S.; Katsaros, K.M.; Kaun, C.; Rega, G.; Assadian, A.; Hagmueller, G.W.; Hoeth, M.; de Martin, R.; Ma, Y.; Maurer, G.; Huber, K.; Wojta, J. Thrombin induces the expression of oncostatin M via AP-1 activation in human macrophages: a link between coagulation and inflammation (2009), Blood, 114, 2812-2818.
[Zhu 2009a] Zhu, H.; Hoppensteadt, D.; Adiguzel, C.; Bick, R.L.; Fareed, J. Comparison of immunogenic potentials of bovine thrombin preparations (2009), Clin. Appl. Thromb. Hemost., 15, 41-49.
[Schaden 2010] Schaden, E.; Kozek-Langenecker, S.A. Direct thrombin inhibitors: pharmacology and application in intensive care medicine (2010), Intensive Care Med., 36, 1127-1137.
[Petrera 2009] Petrera, N.S.; Stafford, A.R.; Leslie, B.A.; Kretz, C.A.; Fredenburgh, J.C.; Weitz, J.I. Long range communication between exosites 1 and 2 modulates thrombin function (2009), J. Biol. Chem., 284, 25620-25629.
[Gandhi 2010] Gandhi, P.S.; Chen, Z.; Di Cera, E. Crystal structure of thrombin bound to the uncleaved extracellular fragment of PAR1 (2010), J. Biol. Chem., 285, 15393-15398.
[Nicolaes 2010] Nicolaes, G.A.; Bock, P.E.; Segers, K.; Wildhagen, K.C.; Dahlback, B.; Rosing, J. Inhibition of thrombin formation by active site Ser360 to Ala-substituted activated protein C (2010), J. Biol. Chem., 30, 22890-22900.
[Bae 2010a] Bae, J.S.; Kim, I.S.; Rezaie, A.R. Thrombin down-regulates the TGF-beta-mediated synthesis of collagen and fibronectin by human proximal tubule epithelial cells through the EPCR-dependent activation of PAR-1 (2010), J. Cell. Physiol., 225, 233-239.
[Nilsson 2009] Nilsson, M.; Haemaelaeinen, M.; Ivarsson, M.; Gottfries, J.; Xue, Y.; Hansson, S.; Isaksson, R.; Fex, T. Compounds binding to the S2-S3 pockets of thrombin (2009), J. Med. Chem., 52, 2708-2715.
[Lu 2010] Lu, T.; Markotan, T.; Ballentine, S.K.; Giardino, E.C.; Spurlino, J.; Crysler, C.S.; Brown, K.; Maryanoff, B.E.; Tomczuk, B.E.; Damiano, B.P.; Shukla, U.; End, D.; Andrade-Gordon, P.; Bone, R.F.; Player, M.R. Discovery and clinical evaluation of 1-{N-[2-(amidinoaminooxy)ethyl]amino}carbonylmethyl-6-methyl-3-[2,2-difluoro-2-phenylethylamino]pyrazinone (RWJ-671818), a thrombin inhibitor with an oxyguanidine P1 motif (2010), J. Med. Chem., 53, 1843-1856.
[Baum 2009] Baum, B.; Muley, L.; Heine, A.; Smolinski, M.; Hangauer, D.; Klebe, G. Think twice: understanding the high potency of bis(phenyl)methane inhibitors of thrombin (2009), J. Mol. Biol., 391, 552-564.
[Adjemian 2010] Adjemian, J.; Anne, A.; Cauet, G.; Demaille, C. Cleavage-sensing redox peptide monolayers for the rapid measurement of the proteolytic activity of trypsin and alpha-thrombin enzymes (2010), Langmuir, 26, 10347-10356.
[Wang 2009] Wang, Z.; Kong, L.; Kang, J.; Morgan, J.H.; Shillcutt, S.D.; Robinson, J.S.; Nakayama, D.K. Thrombin stimulates mitogenesis in pig cerebrovascular smooth muscle cells involving activation of pro-matrix metalloproteinase-2 (2009), Neurosci. Lett., 451, 199-203.
[Zheng 2010] Zheng, J.; Cheng, G.F.; He, P.G.; Fang, Y.Z. An aptamer-based assay for thrombin via structure switch based on gold nanoparticles and magnetic nanoparticles (2010), Talanta, 80, 1868-1872.
[Christersson 2010] Christersson, C.; Johnell, M.; Siegbahn, A. The influence of direct thrombin inhibitors on the formation of platelet-leukocyte aggregates and tissue factor expression (2010), Thromb. Res., 126, e327-e333.
[Russo Krauss 2010] Russo Krauss, I.; Merlino, A.; Randazzo, A.; Mazzarella, L.; Sica, F. Crystallization and preliminary X-ray analysis of the complex of human alpha-thrombin with a modified thrombin-binding aptamer (2010), Acta Crystallogr. Sect. F, 66, 961-963.
[Choi 2011] Choi, S.H.; Smith, S.A.; Morrissey, J.H. Polyphosphate is a cofactor for the activation of factor XI by thrombin (2011), Blood, 118, 6963-6970.
[Hsu 2011] Hsu, C.L.; Chang, H.T.; Chen, C.T.; Wei, S.C.; Shiang, Y.C.; Huang, C.C. Highly efficient control of thrombin activity by multivalent nanoparticles (2011), Chemistry, 17, 10994-11000.
[Li 2018] Li, A.; Zhang, C.; Wang, J.; Wang, J.; Jiang, H.; Li, J.; Ma, X.; Zhang, W.; Lu, Y. Cloning, expression, purification and bioactivity evaluation of a thrombin-like enzyme from Deinagkistrodon acutus venom gland library (2018), Biotechnol. Lett., 40, 93-102 .